Ligand: VEGFA
Organism: Homo sapiens
Protein name: Vascular endothelial growth factor A, long form

Receptors in cell-cell communication lists:
1. FLT1 (Vascular endothelial growth factor receptor 1): listed by Baccin 2019 (via LIANA), CellCall (via LIANA), CellChatDB (via LIANA), CellChatDB v2, CellPhoneDB v5, CellTalkDB, Cellinker (via LIANA), ConnectomeDB2025, EMBRACE (via LIANA), Guide to Pharmacology (via LIANA), HPMR (via LIANA), ICELLNET (via LIANA), ICELLNET v2, Kirouac 2010 (via LIANA), LRdb, NicheNet v1, NicheNet v2, OmniPath ligrecextra, Pavlicev 2017, Qiao 2014, Ramilowski 2015, Raredon 2019, connectomeDB2020, iTALK; VEGF signalling; secreted signaling; KEGG: hsa04370; Signaling by Vascular endothelial growth factor; ligand-receptor; Growth factor: VEGF family; secreted ligand; literature supported; stimulation; growth factor; VEGF; PMID 16633338, 26285753, 17051153, 8621427, 15637071, 9393862, 8631822, 10543948, 27009237, 28111021, 21441409, 14704231, 8356051, 35874709, 21939755, 20660291, 22348123, 33961781, 17145710
2. KDR (Vascular endothelial growth factor receptor 2): listed by Baccin 2019 (via LIANA), CellCall (via LIANA), CellChatDB (via LIANA), CellChatDB v2, CellPhoneDB v5, CellTalkDB, Cellinker (via LIANA), ConnectomeDB2025, EMBRACE (via LIANA), Guide to Pharmacology (via LIANA), HPMR (via LIANA), ICELLNET (via LIANA), ICELLNET v2, Kirouac 2010 (via LIANA), LRdb, NicheNet v1, NicheNet v2, OmniPath ligrecextra, Pavlicev 2017, Qiao 2014, Ramilowski 2015, Raredon 2019, connectomeDB2020, iTALK; VEGF signalling; secreted signaling; KEGG: hsa04370; Signaling by Vascular endothelial growth factor; ligand-receptor; Growth factor: VEGF family; secreted ligand; literature supported; stimulation; growth factor; VEGF; PMID 16633338, 11181169, 1417831, 8621427, 15637071, 17318185, 27834687, 23374253, 30514769, 11333271, 30236477, 24966171, 32108024, 12716911, 8631822, 9556609, 32879419, 28303365, 20145116, 25910937, 22207738, 21653826, 24023956, 21596751, 16423422, 19818105, 16763549, 16901919, 8356051, 17658244, 20660291, 23583373, 27005951, 18325345, 12189247, 31023826, 22174934, 33737879, 22897854, 24079887, 31170000
3. NRP1 (Neuropilin-1): listed by Baccin 2019 (via LIANA), CellPhoneDB (via LIANA), CellPhoneDB v5, CellTalkDB, Cellinker (via LIANA), ConnectomeDB2025, EMBRACE (via LIANA), ICELLNET (via LIANA), ICELLNET v2, LIANA consensus, LRdb, NicheNet v1, NicheNet v2, OmniPath ligrecextra, Pavlicev 2017, Qiao 2014, Ramilowski 2015, Raredon 2019, connectomeDB2020, iTALK; Signaling by Vascular endothelial growth factor; ligand-receptor; Growth factor; secreted ligand; literature supported; stimulation; growth factor; VEGF; PMID 11181169, 21653826, 11986311, 15637071, 10409677, 9529250, 17222790, 16763549, 15695515, 25519242, 11333271, 30236477, 20363638, 10498602, 16423422, 9712843, 21939755, 11886873, 17575273, 18325345, 22897854, 22318724, 17145710
4. NRP2 (Neuropilin-2): listed by Baccin 2019 (via LIANA), CellPhoneDB (via LIANA), CellPhoneDB v5, CellTalkDB, Cellinker (via LIANA), ConnectomeDB2025, EMBRACE (via LIANA), ICELLNET (via LIANA), ICELLNET v2, LIANA consensus, LRdb, NicheNet v1, NicheNet v2, OmniPath ligrecextra, Pavlicev 2017, Qiao 2014, Ramilowski 2015, Raredon 2019, connectomeDB2020, iTALK; Signaling by Vascular endothelial growth factor; ligand-receptor; Growth factor; secreted ligand; literature supported; stimulation; growth factor; VEGF; PMID 11181169, 10748121, 16621967, 26991001, 17595163
5. GPC1 (Glypican-1): listed by CellTalkDB, Cellinker (via LIANA), ConnectomeDB2025, EMBRACE (via LIANA), LIANA consensus, LRdb, NicheNet v1, NicheNet v2, OmniPath ligrecextra, Ramilowski 2015, connectomeDB2020, iTALK; secreted ligand; literature supported; predicted; growth factor; PMID 10196157
6. EPHB2 (Ephrin type-B receptor 2): listed by Baccin 2019 (via LIANA), CellPhoneDB (via LIANA), CellTalkDB, EMBRACE (via LIANA), LIANA consensus, LRdb, NicheNet v1, OmniPath ligrecextra, Qiao 2014, Ramilowski 2015, iTALK; literature supported; predicted; growth factor; PMID 26198319, 32196115, 32103204, 17318185
7. ITGA9 (Integrin alpha-9): listed by CellTalkDB, ConnectomeDB2025, EMBRACE (via LIANA), LIANA consensus, LRdb, OmniPath ligrecextra, Qiao 2014, Ramilowski 2015, iTALK; putative; growth factor; PMID 17363377
8. ITGB1 (Integrin beta-1): listed by CellTalkDB, ConnectomeDB2025, EMBRACE (via LIANA), LIANA consensus, LRdb, OmniPath ligrecextra, Qiao 2014, Ramilowski 2015, iTALK; putative; growth factor; PMID 32196115, 17363377
9. EGFR (Epidermal growth factor receptor): listed by CellCall (via LIANA), CellTalkDB, EMBRACE (via LIANA), LIANA consensus, LRdb, OmniPath ligrecextra, Ramilowski 2015, iTALK; putative; stimulation; growth factor; PMID 32196115
10. FLT1+KDR: listed by CellChatDB (via LIANA), CellChatDB v2, CellPhoneDB (via LIANA), CellPhoneDB v5, ICELLNET (via LIANA), ICELLNET v2, LIANA consensus, OmniPath ligrecextra; VEGF signalling; secreted signaling; Signaling by Vascular endothelial growth factor; ligand-receptor; Growth factor: VEGF family; PMID 16633338, 8806634, 11181169, 22828632
11. ITGAV (Integrin alpha-V): listed by CellTalkDB, EMBRACE (via LIANA), LIANA consensus, LRdb, NicheNet v1, OmniPath ligrecextra, Ramilowski 2015, iTALK; putative; predicted; growth factor; PMID 32196115
12. RET (Proto-oncogene tyrosine-protein kinase receptor Ret): listed by CellTalkDB, EMBRACE (via LIANA), LIANA consensus, LRdb, OmniPath ligrecextra, Ramilowski 2015, iTALK; putative; growth factor; PMID 32196115
13. TYRO3 (Tyrosine-protein kinase receptor TYRO3): listed by CellTalkDB, EMBRACE (via LIANA), LIANA consensus, LRdb, OmniPath ligrecextra, Ramilowski 2015, iTALK; putative; growth factor; PMID 32196115
14. SIRPA (Tyrosine-protein phosphatase non-receptor type substrate 1): listed by CellTalkDB, LIANA consensus, LRdb, OmniPath ligrecextra, Ramilowski 2015, iTALK; putative; growth factor; PMID 32196115
15. ITGB3 (Integrin beta-3): listed by CellTalkDB, LIANA consensus, LRdb, NicheNet v1, OmniPath ligrecextra; predicted; PMID 32196115
16. GRIN2B (Glutamate receptor ionotropic, NMDA 2B): listed by CellPhoneDB (via LIANA), CellTalkDB, LIANA consensus, NicheNet v1; predicted; PMID 32103204
17. CD44 (CD44 antigen): listed by Cellinker (via LIANA), ConnectomeDB2025, LIANA consensus; PMID 26181364, 27834687
18. PDGFRB (Platelet-derived growth factor receptor beta): listed by CellCall (via LIANA), ConnectomeDB2025, NicheNet v1; predicted; PMID 29180757
19. PDGFRA (Platelet-derived growth factor receptor alpha): listed by CellCall (via LIANA), NicheNet v1; predicted
20. PTPRZ1 (Receptor-type tyrosine-protein phosphatase zeta): listed by ConnectomeDB2025, NicheNet v1; predicted; PMID 25644401
21. VTN (Vitronectin): listed by NicheNet v1, Qiao 2014; predicted
22. AXL (Tyrosine-protein kinase receptor UFO): listed by NicheNet v1; predicted
23. FLT4 (Vascular endothelial growth factor receptor 3): listed by NicheNet v1; predicted
24. LYVE1 (Lymphatic vessel endothelial hyaluronic acid receptor 1): listed by NicheNet v1; predicted
25. PIK3CB (Phosphatidylinositol 4,5-bisphosphate 3-kinase catalytic subunit beta isoform): listed by NicheNet v1; predicted
26. PTK2B (Protein-tyrosine kinase 2-beta): listed by NicheNet v1; predicted
27. PTPRB (Receptor-type tyrosine-protein phosphatase beta): listed by NicheNet v1; predicted
28. SEMA3F (Semaphorin-3F): listed by Qiao 2014
29. VCAN (Versican core protein): listed by Cellinker (via LIANA)